mini-ykkC regulon
Shewanella sp MR-4, RegPrecise 3

Biological process: Multidrug resistance
Regulator family: RF01068
Regulog: mini-ykkC - Shewanellaceae
Regulator type: RNA regulatory element
Size: 1 genes in 1 operons
Method: comparative genomics reconstruction; positions are relative to the first gene's start codon

Regulated operons:
Operon ykkC
  Element: CTTAGGGACGACCCT... at -62 (score 43.8)
  ykkC (Shewmr4_1608): Quaternary ammonium compound-resistance protein sugE
